Adrenaline signalling
Organism: Mus musculus
Source: CellChatDB v2

Ligand -> receptor pairs (+ joins subunits):
- Pnmt+Slc18a1 -> Adra1a (non-protein signaling; PMID 32514164)
- Pnmt+Slc18a2 -> Adra1a (non-protein signaling; PMID 32514165)
- Pnmt+Slc18a1 -> Adra1b (non-protein signaling)
- Pnmt+Slc18a2 -> Adra1b (non-protein signaling)
- Pnmt+Slc18a1 -> Adra1d (non-protein signaling)
- Pnmt+Slc18a2 -> Adra1d (non-protein signaling)
- Pnmt+Slc18a1 -> Adra2a (non-protein signaling)
- Pnmt+Slc18a2 -> Adra2a (non-protein signaling)
- Pnmt+Slc18a1 -> Adra2b (non-protein signaling)
- Pnmt+Slc18a2 -> Adra2b (non-protein signaling)
- Pnmt+Slc18a1 -> Adra2c (non-protein signaling)
- Pnmt+Slc18a2 -> Adra2c (non-protein signaling)
- Pnmt+Slc18a1 -> Adrb1 (non-protein signaling)
- Pnmt+Slc18a2 -> Adrb1 (non-protein signaling)
- Pnmt+Slc18a1 -> Adrb2 (non-protein signaling)
- Pnmt+Slc18a2 -> Adrb2 (non-protein signaling)
- Pnmt+Slc18a1 -> Adrb3 (non-protein signaling)
- Pnmt+Slc18a2 -> Adrb3 (non-protein signaling)

Ligand-side genes: Pnmt (Phenylethanolamine N-methyltransferase); Slc18a1 (Chromaffin granule amine transporter); Slc18a2 (Synaptic vesicular amine transporter)
Receptor genes: Adra1a (Alpha-1A adrenergic receptor); Adra1b (Alpha-1B adrenergic receptor); Adra1d (Alpha-1D adrenergic receptor); Adra2a (Alpha-2A adrenergic receptor); Adra2b (Alpha-2B adrenergic receptor); Adra2c (Alpha-2C adrenergic receptor); Adrb1 (Beta-1 adrenergic receptor); Adrb2 (Beta-2 adrenergic receptor); Adrb3 (Beta-3 adrenergic receptor)